RHEA:68840: (2Z,6E)-farnesyl diphosphate = (6R,7S)-2,2,6-trimethyl-10-methylenebicyclo[5.4.0]undec-1(11)-ene + diphosphate

Participants:
- (2Z,6E)-farnesyl diphosphate [2-cis,6-trans-farnesyl diphosphate(3−)]: CHEBI:162247; formula C15H25O7P2, charge -3; SMILES CC(C)=CCC/C(C)=C/CC/C(C)=C\COP(=O)([O-])OP(=O)([O-])[O-]
- (6R,7S)-2,2,6-trimethyl-10-methylenebicyclo[5.4.0]undec-1(11)-ene: CHEBI:180494; formula C15H24, charge 0; SMILES C=C1C=C2[C@@H](CC1)[C@H](C)CCCC2(C)C
- diphosphate [diphosphate(3−)]: CHEBI:33019; formula HO7P2, charge -3; SMILES O=P([O-])([O-])OP(=O)([O-])O
Reaction SMILES (left to right): CC(C)=CCC/C(C)=C/CC/C(C)=C\COP(=O)([O-])OP(=O)([O-])[O-]>>[H][C@@]12CCC(=C)C=C1C(C)(C)CCC[C@H]2C.O=P([O-])([O-])OP(=O)([O-])O
Status: approved, chemically balanced.

Literature: PMID:26936952
